Relations of Homo sapiens GALM in HumanCyc, through Pathway Commons
The pairs below are inferred automatically from reactions and complexes. Any citations are for those, not for the pair itself.

GALM catalyses a step that follows the step catalysed by GLB1 [PMID 12753898]; GLB1L3 [PMID 12753898]; LCT [PMID 6786877, 12753898]; SI [PMID 807575, 12753898]; TREH [PMID 9427547, 12753898].
GALM controls consumption of alpha-D-glucose [PMID 12753898].
GALM controls production of beta-D-glucose [PMID 12753898].